# Dvl1 (dishevelled segment polarity protein 1)

Organism: Mus musculus
Source: PhosphoSitePlus regulatory sites

Modified sites with a known effect (2):
- S139 phosphorylation: DNETGTEsMVSHRRE | domain Dishevelled | function: activity, induced | process: cell differentiation, altered | note: contributes to B-catenin-dependent Wnt signaling;  mutation of this site inhibits double axis formation in Xenopus embryos | PMID 16965538
- S142 phosphorylation: TGTESMVsHRRERAR | domain Dishevelled | function: activity, induced | process: cell differentiation, altered | note: contributes to B-catenin-dependent Wnt signaling;  mutation of this site inhibits double axis formation in Xenopus embryos | PMID 16965538

Protein type: Inhibitor
UniProt: P51141
